modulator of smoothened protein
KEGG ortholog K23663
Symbol: MOSMO

[Pathways]
* Hedgehog signaling pathway (map04340)

[Genes in model organisms]
* Homo sapiens (human): MOSMO
* Mus musculus (house mouse): Mosmo
* Drosophila melanogaster (fruit fly): CG14182
* Rattus norvegicus (rat): Mosmo
* Danio rerio (zebrafish): mosmoa, mosmob

[References]
* Pusapati GV et al. CRISPR Screens Uncover Genes that Regulate Target Cell Sensitivity to the Morphogen Sonic Hedgehog. Dev Cell 44:113-129.e8 (2018) PMID:29290584
